MNXR120948: geranylgeranyl-bacteriochlorophyllide a reductase

Reaction: 3 H(+) + geranylgeranyl bacteriochlorophyllide b + 3 NADPH = 3 NADP(+) + bacteriochlorophyll b
Mass and charge balanced.
Compounds:
- H(+) (MNXM1; mnx:PROTON), H, charge 1, SMILES [H+]
- geranylgeranyl bacteriochlorophyllide b (MNXM731683; metacycM:CPD-18890), C55H65MgN4O6, charge -1, SMILES C/C=C1/C2=N3C(=CC4=C(C(C)=O)C(C)=C5C=C6[C@@H](C)[C@H](CCC(=O)OC/C=C(\C)CC/C=C(\C)CC/C=C(\C)CCC=C(C)C)C7=N6~[Mg]~3(N54)N3C(=C2)C(C)=C2C(=O)[C-](C(=O)OC)C7=C23)[C@@H]1C
- NADPH (MNXM738702; chebi:57783), C21H26N7O17P3, charge -4, SMILES NC(=O)C1=CN([C@@H]2O[C@H](COP(=O)([O-])OP(=O)([O-])OC[C@H]3O[C@@H](N4C=NC5=C4N=CN=C5N)[C@H](OP(=O)([O-])[O-])[C@@H]3O)[C@@H](O)[C@H]2O)C=CC1
- NADP(+) (MNXM5; chebi:58349), C21H25N7O17P3, charge -3, SMILES NC(=O)C1=CC=C[N+]([C@@H]2O[C@H](COP(=O)([O-])OP(=O)([O-])OC[C@H]3O[C@@H](N4C=NC5=C4N=CN=C5N)[C@H](OP(=O)([O-])[O-])[C@@H]3O)[C@@H](O)[C@H]2O)=C1
- bacteriochlorophyll b (MNXM731684; metacycM:CPD-9091), C55H71MgN4O6, charge -1, SMILES C/C=C1/C2=N3C(=CC4=C(C(C)=O)C(C)=C5C=C6[C@@H](C)[C@H](CCC(=O)OC/C=C(\C)CCC[C@H](C)CCC[C@H](C)CCCC(C)C)C7=N6~[Mg]~3(N54)N3C(=C2)C(C)=C2C(=O)[C-](C(=O)OC)C7=C23)[C@@H]1C
EC numbers: 1.3.1.111 (geranylgeranyl-bacteriochlorophyllide a reductase)

The same reaction in each source database:
- MetaCyc RXN-17483: bacteriochlorophyll b + 3 NADP+ <= geranylgeranyl bacteriochlorophyllide b + 3 NADPH + 3 H+
